microRNA: ebv-miR-BART15
Species: Homo sapiens
Database: miRTarBase
Content: experimentally tested microRNA to target interactions; genes are those of the organism named

Repressed targets with strong evidence (1):
- BIRC6 (baculoviral IAP repeat containing 6): Luciferase reporter assay (site UCAAUUGUGAGAACCACUGAU, UAAAGUCAGCAACUUUUCACUGAA); PMID 23678170
